superpathway of thiamine diphosphate biosynthesis I

Source: MetaCyc pathway diagram

Identifier: THISYN-PWY

Processes:
1. SAM + NADPH + tyr => met + NADP+ + H+ + 4-methylphenol + 5'-deoxyadenosine + 2-iminoacetate
   catalysed by: ThiH (inhibited by glyoxylate)
2. D-glyceraldehyde 3-phosphate + pyruvate + H+ => 1-deoxy-D-xylulose 5-phosphate + CO2
   catalysed by: Dxs; 1-deoxy-D-xylulose 5-phosphate synthase; Dxs (needs or is activated by thiamine diphosphate) (inhibited by methyl-acetylphosphonate, fluoropyruvate)
3. a thiocarboxy-[ThiS-Protein] + 1-deoxy-D-xylulose 5-phosphate + 2-iminoacetate => 2-[(2R,5Z)-2-carboxy-4-methylthiazol-5(2H)-ylidene]ethyl phosphate + a ThiS sulfur-carrier protein + 2 H2O
   catalysed by: ThiG
4. ATP + a ThiS sulfur-carrier protein + H+ => a carboxy-adenylated-[ThiS sulfur-carrier protein] + diphosphate
   catalysed by: ThiF
5. a [ThiI sulfur-carrier protein]-S-sulfanyl-L-cysteine + 2 a reduced ferredoxin [iron-sulfur] cluster + a carboxy-adenylated-[ThiS sulfur-carrier protein] => a thiocarboxy-[ThiS-Protein] + 2 an oxidized ferredoxin [iron-sulfur] cluster + a [ThiI sulfur-carrier protein]-L-cysteine + AMP
   catalysed by: ThiF; ThiI
6. an [L-cysteine desulfurase]-L-cysteine + cys => ala + an [L-cysteine desulfurase]-S-sulfanyl-L-cysteine
   catalysed by: IscS; NFS1
7. a [ThiI sulfur-carrier protein]-L-cysteine + an [L-cysteine desulfurase]-S-sulfanyl-L-cysteine => a [ThiI sulfur-carrier protein]-S-sulfanyl-L-cysteine + an [L-cysteine desulfurase]-L-cysteine
   catalysed by: IscS
8. SAM + AIR => 5'-deoxyadenosine + met + HMP-P + 3 H+ + formate + CO
   catalysed by: ThiC; ThiC (inhibited by thiamine, HMP-P); phosphomethylpyrimidine synthase [chloroplast]
9. HMP-P + ATP => HMP-PP + ADP
   catalysed by: 4-amino-2-methyl-5-phosphomethylpyrimidine kinase; ThiD; THI21; THI20
10. 2 H+ + HMP-PP + 2-[(2R,5Z)-2-carboxy-4-methylthiazol-5(2H)-ylidene]ethyl phosphate => thiamine phosphate + diphosphate + CO2
   catalysed by: ThiE
11. ATP + thiamine phosphate => ADP + thiamine diphosphate
   catalysed by: ThiL (needs or is activated by K+, Rb+, Mg2+, ammonium) (inhibited by AMP, p-chloromercuribenzoate, EDTA, ADP, pyrithiamine phosphate, N-ethylmaleimide, diphosphate); ThiL
